# 2,5-Diaminopyrimidine nucleoside triphosphate
KEGG compound C05923

[Properties]
- Formula: C9H18N5O14P3
- Exact mass: 513.0063
- Mol weight: 513.19

[Reactions]
- Formamidopyrimidine nucleoside triphosphate + H2O <=> 2,5-Diaminopyrimidine nucleoside triphosphate + Formate (R05046, EC 3.5.4.16)
- 2,5-Diaminopyrimidine nucleoside triphosphate <=> 2,5-Diamino-6-(5'-triphosphoryl-3',4'-trihydroxy-2'-oxopentyl)-amino-4-oxopyrimidine (R05048, EC 3.5.4.16)

[Pathways]
- Folate biosynthesis (map00790)
- Metabolic pathways (map01100)

[Modules]
- Tetrahydrofolate biosynthesis, GTP => THF (M00126)
- Tetrahydrofolate biosynthesis, mediated by PTPS, GTP => THF (M00841)
- Tetrahydrobiopterin biosynthesis, GTP => BH4 (M00842)
- L-threo-Tetrahydrobiopterin biosynthesis, GTP => L-threo-BH4 (M00843)
- PreQ1 biosynthesis, GTP => 7-Aminomethyl-7-deazaguanine (M00988)

[Classification]
- Glycosides > N-glycosides

[Cross-references]
- PubChem: 8211
- ChEBI: 929
- NIKKAJI: J2.760.614H
